Kinetic measurements of one enzymatic reaction
Clostridium acetobutylicum: glyceraldehyde-3-phosphate dehydrogenase (NADP+) (EC 1.2.1.9).
  - forward direction; rate law Michaelis-Menten; recombinant; pH 8.5, 25 °C; Km(Glyceraldehyde 3-phosphate) 0.000545 ± 0.0001 M, concentration(NADP+) 0.001 M, concentration(Glyceraldehyde 3-phosphate) 0 to 0.001 M, Vmax 0.001313 mol s^-1 g^-1
Streptococcus mutans: glyceraldehyde-3-phosphate dehydrogenase (NADP+) (EC 1.2.1.9).
  - forward direction; rate law Michaelis-Menten; pH 8.25, 30 °C; concentration(unknown compound) 0.0005 mg/ml, Km(Glyceraldehyde 3-phosphate) 0.00025 M, Vmax 0.0009 mol s^-1 g^-1, concentration(NADP+) 0.001 M
Sulfolobus solfataricus: glyceraldehyde-3-phosphate dehydrogenase (NADP+) (EC 1.2.1.9).
  - forward direction; rate law Michaelis-Menten; recombinant; pH 7, 70 °C; Km(Glyceraldehyde 3-phosphate) 0.000501 ± 4.2e-05 M, Vmax 0.0003695 ± 1.1e-05 katal g^-1, concentration(Glucose 1-phosphate) 1e-05 M, concentration(NADP+) 0.002 M, concentration(unknown compound) 0.006 mg/ml, concentration(Glyceraldehyde 3-phosphate) 0 to 0.012 M
  - forward direction; rate law Michaelis-Menten; recombinant; pH 7, 70 °C; concentration(unknown compound) 0.006 mg/ml, concentration(NADP+) 0 to 0.005 M, concentration(Glyceraldehyde 3-phosphate) 0.005 M, concentration(Glucose 1-phosphate) 1e-05 M, Km(NADP+) 9e-05 ± 1e-05 M, Vmax 0.0003133 ± 1.083e-05 katal g^-1
Sulfolobus solfataricus: glyceraldehyde-3-phosphate dehydrogenase (NADP+) (EC 1.2.1.9), gapN-3 (Q97U30). Source: The non-phosphorylating glyceraldehyde-3-phosphate dehydrogenase (GAPN) of Sulfolobus solfataricus: a key-enzyme of the semi-phosphorylative branch of the Entner-Doudoroff pathway (PMID 17549431).
  - forward direction; rate law Michaelis-Menten; recombinant; pH 7, 70 °C; concentration(unknown compound) 0.006 mg/ml, concentration(NADP+) 0.002 M, concentration(Glyceraldehyde 3-phosphate) 0 to 0.012 M, Vmax 7.7e-05 ± 1.5e-06 katal g^-1, Km(Glyceraldehyde 3-phosphate) 0.00051 ± 4e-05 M
  - forward direction; rate law Michaelis-Menten; recombinant; pH 7, 70 °C; concentration(NADP+) 0 to 0.005 M, Km(NADP+) 9e-05 ± 1e-05 M, concentration(Glyceraldehyde 3-phosphate) 0.005 M, Vmax 7.683e-05 ± 1.5e-06 katal g^-1, concentration(unknown compound) 0.006 mg/ml
Synechococcus sp.: glyceraldehyde-3-phosphate dehydrogenase (NADP+) (EC 1.2.1.9), Q55245. Source: Enzymic and molecular characterization of NADP-dependent glyceraldehyde-3-phosphate dehydrogenase from Synechococcus PCC 7942: resistance of the enzyme to hydrogen peroxide (PMID 8687418).
  - reverse direction; rate law Michaelis-Menten; pH 8; Km(NADPH) 6.2e-05 ± 4.5e-06 M, specific enz. activity 0.002508 mol s^-1 g^-1, concentration(Glycerate 3-phosphate) 0.002 M, concentration(NADPH) 0 to 0.0002 M

Reaction: H2O + NADP+ + Glyceraldehyde 3-phosphate <-> Glycerate 3-phosphate + H+ + NADPH (SABIO-RK)